Receptor: CDH1
Organism: Homo sapiens
Protein name: Cadherin-1

Ligands in cell-cell communication lists:
1. CDH1 (Cadherin-1): listed by CellChatDB v2, ConnectomeDB2025, NicheNet v1, NicheNet v2; CDH signalling; cell-cell contact; KEGG: hsa04514; PMID 17392517
2. IGF1R (Insulin-like growth factor 1 receptor): listed by Baccin 2019 (via LIANA), Cellinker (via LIANA); most lists have ligand and receptor the other way round
3. PSEN1 (Presenilin-1): listed by NicheNet v1, NicheNet v2; predicted
4. PTPRF (Receptor-type tyrosine-protein phosphatase F): listed by Baccin 2019 (via LIANA), NicheNet v1; most lists have ligand and receptor the other way round; predicted
5. PTPRM (Receptor-type tyrosine-protein phosphatase mu): listed by Baccin 2019 (via LIANA), NicheNet v2; most lists have ligand and receptor the other way round
6. ADAM15 (Disintegrin and metalloproteinase domain-containing protein 15): listed by NicheNet v1; predicted
7. ADAM9 (Disintegrin and metalloproteinase domain-containing protein 9): listed by NicheNet v1; predicted
8. CCL5 (C-C motif chemokine 5): listed by NicheNet v1; predicted
9. EGFR (Epidermal growth factor receptor): listed by Baccin 2019 (via LIANA); most lists have ligand and receptor the other way round
10. HMGB2 (High mobility group protein B2): listed by NicheNet v1; predicted
11. KLRG1 (Killer cell lectin-like receptor subfamily G member 1): listed by ConnectomeDB2025; most lists have ligand and receptor the other way round; inferred from the human pair; PMID 16461340, 19855082
12. MET (Hepatocyte growth factor receptor): listed by Cellinker (via LIANA)
13. MMP9 (Matrix metalloproteinase-9): listed by NicheNet v1; predicted
14. PLG (Plasminogen): listed by NicheNet v1; predicted
15. PTPRT (Receptor-type tyrosine-protein phosphatase T): listed by NicheNet v1; predicted
16. PVR (Poliovirus receptor): listed by NicheNet v1; predicted
17. SFRP2 (Secreted frizzled-related protein 2): listed by NicheNet v1; predicted